MNXR171051: reaction in the MetaNetX namespace

Reaction: cytidine(34) in elongator tRNA(Met) (MNXM1090209) + acetyl-AMP (MNXM1103443) = N(4)-acetylcytidine(34) in elongator tRNA(Met) (MNXM1090210) + AMP (MNXM728294)
Not balanced or not checked.

The same reaction in each source database:
- Rhea 58140: acetyl-AMP + cytidine(34) in elongator tRNA(Met) = N(4)-acetylcytidine(34) in elongator tRNA(Met) + AMP + H(+)
